Organism: Bacillus cereus (strain ZK / E33L)

Sub-pathway: sulfite from sulfate
Member: Adenosine 5'-phosphosulfate reductase, gene cysH (BCE33L1304), UniProt Q63DV9, EC 1.8.4.10
  [thioredoxin]-disulfide + sulfite + AMP + 2 H(+) = adenosine 5'-phosphosulfate + [thioredoxin]-dithiol [RHEA:21976]
  Cofactors: [4Fe-4S] cluster
  Location: Cytoplasm
  Evidence for the pathway: by sequence model
Step 1 of 3: Sulfate adenylyltransferase, gene sat (BCE33L1305), UniProt Q63DV8, EC 2.7.7.4
  sulfate + ATP + H(+) = adenosine 5'-phosphosulfate + diphosphate [RHEA:18133]
  Evidence for the pathway: by sequence model

Pathway: hydrogen sulfide biosynthesis (sulfur metabolism) in Bacillus cereus (strain ZK / E33L).
